rtn4ip1 (ZFIN:ZDB-GENE-040426-1314)
GO-CAM causal activity model. Organism: Danio rerio.

Annotated activities:
- rtn4ip1 acts causally upstream of or within retina layer formation [PMID 26593267]
- rtn4ip1 acts causally upstream of or within eye photoreceptor cell development [PMID 26593267]